RHEA:77631: 1-tetradecanoylglycerol + (9Z)-octadecenoyl-CoA = 1-tetradecanoyl-3-(9Z-octadecenoyl)-glycerol + CoA

Participants:
- 1-tetradecanoylglycerol [1-monomyristoylglycerol]: CHEBI:75562; formula C17H34O4, charge 0; SMILES CCCCCCCCCCCCCC(=O)OCC(O)CO
- (9Z)-octadecenoyl-CoA [oleoyl-CoA(4−)]: CHEBI:57387; formula C39H64N7O17P3S, charge -4; SMILES CCCCCCCC/C=C\CCCCCCCC(=O)SCCNC(=O)CCNC(=O)[C@H](O)C(C)(C)COP(=O)([O-])OP(=O)([O-])OC[C@H]1O[C@@H](n2cnc3c(N)ncnc32)[C@H](O)[C@@H]1OP(=O)([O-])[O-]
- 1-tetradecanoyl-3-(9Z-octadecenoyl)-glycerol [1-myristoyl-3-oleoylglycerol]: CHEBI:197427; formula C35H66O5, charge 0; SMILES CCCCCCCC/C=C\CCCCCCCC(=O)OCC(O)COC(=O)CCCCCCCCCCCCC
- CoA [coenzyme A(4−)]: CHEBI:57287; formula C21H32N7O16P3S, charge -4; SMILES CC(C)(COP(=O)([O-])OP(=O)([O-])OC[C@H]1O[C@@H](n2cnc3c(N)ncnc32)[C@H](O)[C@@H]1OP(=O)([O-])[O-])[C@@H](O)C(=O)NCCC(=O)NCCS
Reaction SMILES (left to right): CCCCCCCCCCCCCC(=O)OCC(O)CO.CCCCCCCC/C=C\CCCCCCCC(=O)SCCNC(=O)CCNC(=O)[C@H](O)C(C)(C)COP(=O)([O-])OP(=O)([O-])OC[C@H]1O[C@@H](N2C=NC3=C2N=CN=C3N)[C@H](O)[C@@H]1OP(=O)([O-])[O-]>>CCCCCCCC/C=C\CCCCCCCC(=O)OCC(O)COC(=O)CCCCCCCCCCCCC.CC(C)(COP(=O)([O-])OP(=O)([O-])OC[C@H]1O[C@@H](N2C=NC3=C2N=CN=C3N)[C@H](O)[C@@H]1OP(=O)([O-])[O-])[C@@H](O)C(=O)NCCC(=O)NCCS
Status: approved, chemically balanced.
Specific form of: a 1-acylglycerol + an acyl-CoA = a 1,3-diacylglycerol + CoA (RHEA:77571)

Enzymes curated in Swiss-Prot (2 proteins, 2 organisms):
- Homo sapiens (Human): MOGAT2, 2-acylglycerol O-acyltransferase 2 (Q3SYC2; physiological direction left-to-right; curator inference; PMID:12621063)
- Mus musculus (Mouse): Mogat2, 2-acylglycerol O-acyltransferase 2 (Q80W94; physiological direction left-to-right; by similarity)

Literature: PMID:12621063
